# 5-Fluorouridine monophosphate
KEGG compound C16634

Properties:
Formula: C9H12FN2O9P
Exact mass: 342.0264
Mol weight: 342.17

Reactions:
5-FU + 5-Phospho-alpha-D-ribose 1-diphosphate <=> 5-Fluorouridine monophosphate + Diphosphate (R08231, EC 2.4.2.10)
5-Fluorouridine + ATP <=> 5-Fluorouridine monophosphate + ADP (R08232, EC 2.7.1.48)
ATP + 5-Fluorouridine monophosphate <=> ADP + 5-Fluorouridine diphosphate (R11891, EC 2.7.4.14)

Pathways:
Drug metabolism - other enzymes (map00983)

Cross-references:
CAS: 796-66-7
PubChem: 51090960
ChEBI: 40101
PDB-CCD: 5FU[PDBj]
J-GLOBAL: J540.442H
